A microbial biotransformation rule
Aerobic Likelihood: Likely
EAWAG-BBD Reaction(s):
- Carbaryl (CNC(=O)Oc1cccc2ccccc12) + H2O => Methylamine (CN) + 1-Naphthol (Oc1cccc2ccccc12) + CO2; catalysed by carbaryl hydrolase (EC 3.5.1.-); reference: Swetha VP, Phale PS. Appl Environ Microbiol (2005) 71(10): 5951-6.
- Carbofuran (CNC(=O)Oc1cccc2CC(C)(C)Oc12) + H2O  + NADPH + H+ => Carbofuran-7-phenol (CC1(C)Cc2cccc(O)c2O1) + Methylamine (CN) + CO2 + NADP+; catalysed by carbofuran hydrolase (EC 3.1.1.-); reference: Kim IS, Ryu JY, Hur HG, Gu MB, Kim SD, Shim JH. J Agric Food Chem (2004) 52(8): 2309-14.
Enzymes whose known reactions match this rule in silico (enviLink): 2-hydroxy-3-(3-methylpropan-2-ol) benzene-N-methylcarbamate hydrolase (EC 3.1.1.-); carbaryl hydrolase (EC 3.5.1.-).

Rule bt0389: Phenylcarbamate derivative -> Phenol derivative + Amine.